Slc25a29, solute carrier family 25 (mitochondrial carrier, palmitoylcarnitine transporter), member 29 (Mus musculus)

Lipid-related gene in the LIPID MAPS Proteome Database (LMP000343). Gene ID 214663. UniProt Q8BL03.

Synonyms: C030003J19Rik; CACL; mCACL
Alternate names: mitochondrial basic amino acids transporter; solute carrier family 25 member 29; mitochondrial ornithine transporter 3; carnitine/acylcarnitine translocase-like; mitochondrial carnitine/acylcarnitine carrier protein CACL
Map Location: 12 F1 12
Function: Transports arginine, lysine, homoarginine, methylarginine and, to a much lesser extent, ornithine and histidine. Does not transport carnitine nor acylcarnitines. Functions by both counter-exchange and uniport mechanisms (By similarity). {ECO:0000250}.
Induction: By partial hepactectomy and fasting. {ECO:0000269 PubMed:12882971}.
Similarity: Belongs to the mitochondrial carrier (TC 2.A.29) family. {ECO:0000305}.
Similarity: Contains 3 Solcar repeats. {ECO:0000255 PROSITE- ProRule:PRU00282}.
Subcellular Location: Mitochondrion inner membrane {ECO:0000269 PubMed:12882971, ECO:0000269 PubMed:19287344}; Multi- pass membrane protein {ECO:0000269 PubMed:12882971, ECO:0000269 PubMed:19287344}.
Tissue Specificity: Widely expressed, with highest levels in the brain, including cortex, cerebellum, hippocampus and hypothalamus, and moderate levels in liver, kidney, heart and testis. {ECO:0000269 PubMed:12882971, ECO:0000269 PubMed:19287344}.
GO function: acyl carnitine transmembrane transporter activity (IDA)
GO process: acyl carnitine transmembrane transport (IDA); acyl carnitine transport (IDA)
GO component: integral component of membrane (IEA); mitochondrial inner membrane (IEA); mitochondrion (IDA)
Domains: Mitochondrial carrier domain; Mitochondrial carrier protein; Mitochondrial substrate/solute carrier